EC 2.7.7.7: DNA-directed DNA polymerase (BRENDA) (part 5 of 26)
Reaction: a 2'-deoxyribonucleoside 5'-triphosphate + DNAn = diphosphate + DNAn+1
kcat in Saccharolobus solfataricus: 0.04 s-1 for 2-thio-dCTP (pH 7.4, 37°C, steady-state kinetics for single nucleotide primer extension with guanine as template) [Stornetta 2013]; 0.05 s-1 for dPTP (pH 7.4, 37°C, steady-state kinetics for single nucleotide primer extension with guanine as template) [Stornetta 2013]; 0.28 s-1 for dCTP (pH 7.4, 37°C, steady-state kinetics for single nucleotide primer extension with guanine as template) [Stornetta 2013]; 0.33 s-1 for 5-Methyl-dCTP (pH 7.4, 37°C, steady-state kinetics for single nucleotide primer extension with guanine as template) [Stornetta 2013]; pH 7.5, 50°C, kcat is 0.16/s for incorporation of dTTP in a 61mer template containing N6-furfuryl-deoxyadenosine [Walsh 2013]; kinetic for nucleotide insertion opposite template cytosine [Kokoska 2002]; 0.34 s-1 for dCTP (37°C, pH 7.4, mutant enzyme T239W) [Beckman 2008]; 0.47 s-1 for dCTP (37°C, pH 7.4, mutant enzyme N188W) [Beckman 2008]; kinetic parameters for single dNTP incorporation opposite template 26-mer-N-(deoxyguanosin-8-yl)-1-aminopyrene [Sherrer 2009]; 0.0000072 s-1 for dTTP (pH 7.5, 37°C, DNA polymerase Dpo2) [Choi 2011]; 0.000013 s-1 for dGTP (pH 7.5, 37°C, DNA polymerase Dpo3) [Choi 2011]; 0.000016 s-1 for dATP (pH 7.5, 37°C, DNA polymerase Dpo3) [Choi 2011]; 0.000053 s-1 for dCTP (pH 7.5, 37°C, DNA polymerase Dpo2) [Choi 2011]; 0.00011 s-1 for dTTP (pH 7.5, 37°C, DNA polymerase Dpo3) [Choi 2011]; 0.00053 s-1 for dCTP (pH 7.5, 37°C, DNA polymerase Dpo3) [Choi 2011]; 0.0018 s-1 for dATP (pH 7.5, 37°C, DNA polymerase Dpo1) [Choi 2011]; 0.0068 s-1 for dGTP (pH 7.5, 37°C, DNA polymerase Dpo1) [Choi 2011]; 0.073 s-1 for dATP (pH 7.5, 37°C, DNA polymerase Dpo4) [Choi 2011]; 0.096 s-1 for dTTP (pH 7.5, 37°C, DNA polymerase Dpo1) [Choi 2011]; 0.15 s-1 for dGTP (pH 7.5, 37°C, DNA polymerase Dpo4) [Choi 2011]; 0.23 s-1 for dCTP (pH 7.5, 37°C, DNA polymerase Dpo1) [Choi 2011]; 0.48 s-1 for dTTP (pH 7.5, 37°C, DNA polymerase Dpo4) [Choi 2011]; 12 s-1 for dCTP (pH 7.5, 37°C, DNA polymerase Dpo4) [Choi 2011]; 0.0016 s-1 for dGTP (template base: dI, pH 7.5, 37°C) [Zhang 2009f]; 0.0046 s-1 for dTTP (template base: 2-bromo-2'-deoxyinosine, pH 7.5, 37°C) [Zhang 2009f]; 0.0046 s-1 for dGTP (template base: dA, pH 7.5, 37°C) [Zhang 2009f]; 0.0047 s-1 for dTTP (template base: 2-fluoro-2'-deoxyinosine, pH 7.5, 37°C) [Zhang 2009f]; 0.0054 s-1 for dCTP (template base: dA, pH 7.5, 37°C) [Zhang 2009f]; 0.0057 s-1 for dATP (template base: dG, pH 7.5, 37°C) [Zhang 2009f]; 0.0063 s-1 for dGTP (template base: dG, pH 7.5, 37°C) [Zhang 2009f]
kcat in Saccharolobus solfataricus: 0.01 s-1 for dGTP (template base: dX, pH 7.5, 37°C) [Zhang 2009f]; 0.011 s-1 for dATP (template base: dC, pH 7.5, 37°C) [Zhang 2009f]; 0.011 s-1 for dCTP (template base: dC, pH 7.5, 37°C) [Zhang 2009f]; 0.011 s-1 for dCTP (template base: dX, pH 7.5, 37°C) [Zhang 2009f]; 0.012 s-1 for dATP (template base: dI, pH 7.5, 37°C) [Zhang 2009f]; 0.014 s-1 for dTTP (template base: dI, pH 7.5, 37°C) [Zhang 2009f]; 0.015 s-1 for dCTP (template base: dT, pH 7.5, 37°C) [Zhang 2009f]; 0.017 s-1 for dTTP (template base: dC, pH 7.5, 37°C) [Zhang 2009f]; 0.019 s-1 for dCTP (template base: 2-bromo-2'-deoxyinosine, pH 7.5, 37°C) [Zhang 2009f]; 0.02 s-1 for dATP (template base: dX, pH 7.5, 37°C) [Zhang 2009f]; 0.022 s-1 for dATP (template base: dA, pH 7.5, 37°C) [Zhang 2009f]; 0.031 s-1 for dTTP (template base: dT, pH 7.5, 37°C) [Zhang 2009f]; 0.034 s-1 for dTTP (template base: dG, pH 7.5, 37°C) [Zhang 2009f]; 0.035 s-1 for dTTP (template base: dX, pH 7.5, 37°C) [Zhang 2009f]; 0.042 s-1 for dGTP (template base: dT, pH 7.5, 37°C) [Zhang 2009f]; 0.044 s-1 for dCTP (template base: 2-fluoro-2'-deoxyinosine, pH 7.5, 37°C) [Zhang 2009f]; 0.16 s-1 for dTTP (template base: dA, pH 7.5, 37°C) [Zhang 2009f]; 0.36 s-1 for dATP (template base: dT, pH 7.5, 37°C) [Zhang 2009f]; 0.41 s-1 for dCTP (template base: dI, pH 7.5, 37°C) [Zhang 2009f]; 0.54 s-1 for dGTP (template base: dC, pH 7.5, 37°C) [Zhang 2009f]; 0.93 s-1 for dCTP (template base: dG, pH 7.5, 37°C) [Zhang 2009f]; pH 7.5, 24°C, steady-state kinetic parameters for mispair extension by Dpo4 [Trincao 2004]; 0.012 s-1 for N1-methyl-2'-deoxyadenosine 5'-triphosphate (pH 7.5, 60°C, incorporation opposite the 3'-thymine of a cis-syn thymine dimer of the template) [Johnson 2005]; 0.028 s-1 for N1-methyl-2'-deoxyadenosine 5'-triphosphate (pH 7.5, 60°C, incorporation opposite an abasic site) [Johnson 2005]; 0.045 s-1 for dATP (pH 7.5, 60°C, incorporation opposite the 3'-thymine of a cis-syn thymine dimer of the template) [Johnson 2005]; 0.063 s-1 for dATP (pH 7.5, 60°C, incorporation opposite an abasic site) [Johnson 2005]; 0.063 s-1 for N1-methyl-2'-deoxyadenosine 5'-triphosphate (pH 7.5, 60°C, incorporation opposite the 5'-thymine of a cis-syn thymine dimer of the template) [Johnson 2005]; 0.068 s-1 for 7-deaza-2'-deoxyadenosine 5'-triphosphate (pH 7.5, 60°C, incorporation opposite the 3'-thymine of a cis-syn thymine dimer of the template) [Johnson 2005]; 0.085 s-1 for 7-deaza-2'-deoxyadenosine 5'-triphosphate (pH 7.5, 60°C, incorporation opposite an abasic site) [Johnson 2005]
kcat in Saccharolobus solfataricus: 0.145 s-1 for N1-methyl-2'-deoxyadenosine 5'-triphosphate (pH 7.5, 60°C, incorporation opposite the 5'-thymine of an nondamaged template) [Johnson 2005]; 0.15 s-1 for N1-methyl-2'-deoxyadenosine 5'-triphosphate (pH 7.5, 60°C, incorporation opposite the 3'-thymine of an nondamaged template) [Johnson 2005]; 0.2 s-1 for 7-deaza-2'-deoxyadenosine 5'-triphosphate (pH 7.5, 60°C, incorporation opposite the 5'-thymine of a cis-syn thymine dimer of the template) [Johnson 2005]; 0.23 s-1 for dATP (pH 7.5, 60°C, incorporation opposite the 5'-thymine of an nondamaged template) [Johnson 2005]; 0.24 s-1 for dATP (pH 7.5, 60°C, incorporation opposite the 5'-thymine of a cis-syn thymine dimer of the template) [Johnson 2005]; 0.265 s-1 for 7-deaza-2'-deoxyadenosine 5'-triphosphate (pH 7.5, 60°C, incorporation opposite the 5'-thymine of an nondamaged template) [Johnson 2005]; 0.29 s-1 for 2-aminopurine-2'-deoxy-D-ribose 5'-triphosphate (pH 7.5, 60°C, incorporation opposite the 5'-thymine of a cis-syn thymine dimer of the template) [Johnson 2005]; 0.34 s-1 for 2-aminopurine-2'-deoxy-D-ribose 5'-triphosphate (pH 7.5, 60°C, incorporation opposite the 5'-thymine of an nondamaged template) [Johnson 2005]; 0.38 s-1 for dATP (pH 7.5, 60°C, incorporation opposite the 3'-thymine of an nondamaged template) [Johnson 2005]; 0.405 s-1 for 7-deaza-2'-deoxyadenosine 5'-triphosphate (pH 7.5, 60°C, incorporation opposite the 3'-thymine of an nondamaged template) [Johnson 2005]
kcat/KM in Saccharolobus solfataricus: steady-state kinetic parameters for single-base extension reactions by Dpo4 in the presence of either Ca2+ or Mg2+ [Irimia 2006]; DNA polymerase IV (Dpo4) shows 90-fold higher incorporation efficiency of dCTP > dATP opposite 8-oxoG and 4-fold higher efficiency of extension beyond an 8-oxoG:C pair than an 8-oxoG:A pair. The catalytic efficiency for these events (with dCTP or C) is similar for G and 8-oxoG templates. Extension beyond an 8-oxoG:C pair is similar to G:C and faster than for an 8-oxoG:A pair, in contrast to other polymerases. dCTP insertion opposite 8-oxoG was lower than for opposite guanine [Zang 2006b]; 0.00046 mM-1 s-1 for dATP (pH 7.8, 37°C, incorporation of dATP opposite (G) in the double stranded oligonucleotide: 5'-GGGGGAAGGATTC-3'/3'-CCCCCTTCCTAAG(G)CACT-5') [Zang 2006b]; 0.008 mM-1 s-1 for dGTP (pH 7.8, 37°C, incorporation of dGTP opposite (G) in the double stranded oligonucleotide: 5'-GGGGGAAGGATTC-3'/3'-CCCCCTTCCTAAG(G)CACT-5') [Zang 2006b]; 0.014 mM-1 s-1 for dGTP (pH 7.8, 37°C, incorporation of dGTP opposite (8oxoG) in the double stranded oligonucleotide: 5'-GGGGGAAGGATTC-3'/3'-CCCCCTTCCTAAG(8ocoG)CACT-5') [Zang 2006b]; 0.125 mM-1 s-1 for dATP (pH 7.8, 37°C, incorporation of dATP opposite (8oxoG) in the double stranded oligonucleotide: 5'-GGGGGAAGGATTC-3'/3'-CCCCCTTCCTAAG(8ocoG)CACT-5') [Zang 2006b]; 1.7 mM-1 s-1 for dCTP (pH 7.8, 37°C, incorporation of dCTP opposite (G) in the double stranded oligonucleotide: 5'-GGGGGAAGGATTC-3'/3'-CCCCCTTCCTAAG(G)CACT-5') [Zang 2006b]; 11.36 mM-1 s-1 for dCTP (pH 7.8, 37°C, incorporation of dCTP opposite (8oxoG) in the double stranded oligonucleotide: 5'-GGGGGAAGGATTC-3'/3'-CCCCCTTCCTAAG(8ocoG)CACT-5') [Zang 2006b]; steady-state kinetic parameters for one-base incorporation [Eoff 2007b]; transient-state kinetic analysis of Dpo4 mutants and dATP Incorporation opposite 8-oxoG.Transient-state kinetic analysis of Dpo4 mutants and dCTP incorporation opposite 8-oxoG [Eoff 2007c]; steady-state kinetic parameters for the single dNTP incorporation by Dpo4 T239W [Zhang 2009d]; steady-state kinetic parameters for one-base incorporation opposite G and N2-alkyl G adducts by Dpo4. Steady-state kinetic parameters for next base extension from G (or N2-alkyl G):C (or T) template primer termini by Dpo4 [Zhang 2009e]; steady-state kinetic parameters for dCTP incorporation by Dpo4 T239W [Zhang 2010b]; pre-steady-state kinetic constants for dNTP and rNTP incorporation by wild-type and F12A mutant enzyme [DeLucia 2003]
kcat/KM in Saccharolobus solfataricus: 6.8 mM-1 s-1 for South-methanocarba-dATP (pH 7.5, 37°C) [Ketkar 2012]; 9.2 mM-1 s-1 for North-methanocarba-dATP (pH 7.5, 37°C) [Ketkar 2012]; 11.7 mM-1 s-1 for North-methanocarba-dATP (pH 7.5, 37°C) [Ketkar 2012]; 16.43 mM-1 s-1 for dATP (pH 7.5, 37°C) [Ketkar 2012]; 30 mM-1 s-1 for dATP (pH 7.5, 37°C) [Ketkar 2012]; steady-state kinetic parameters for single-nucleotide incorporation opposite the C8- and N2-2-amino-3-methylimidazo[4,5-f]quinoline adducts of dGuo at the G3- and G1-positions of the NarI recognition sequence by Dpo4 [Stover 2006]; 0.01 mM-1 s-1 for dATP (pH 7.8, 37°C, dATP insertion opposite an unmodified deoxyguanosine in 5'-TCAT-(N6-(2-deoxy-D-erythro-pentofuranosyl)-2,6-diamino-3,4-dihydro-4-oxo-5-N-methylformamidopyrimidine)-GAATCCTTACGAGCATCGCCCCC-3') [Christov 2009]; 0.01 mM-1 s-1 for dATP (pH 7.8, 37°C, dATP insertion opposite an unmodified deoxyguanosine in 5'-TCGT-G-TCAATCCTTACGAGCATCGCCCCC-3') [Christov 2009]; 0.01 mM-1 s-1 for dGTP (pH 7.8, 37°C, dGTP insertion opposite an unmodified deoxyguanosine in 5'-TCAT-(N6-(2-deoxy-D-erythro-pentofuranosyl)-2,6-diamino-3,4-dihydro-4-oxo-5-N-methylformamidopyrimidine)-GAATCCTTACGAGCATCGCCCCC-3') [Christov 2009]; 0.01 mM-1 s-1 for dTTP (pH 7.8, 37°C, dTTP insertion opposite an unmodified deoxyguanosine in 5'-TCAT-(N6-(2-deoxy-D-erythro-pentofuranosyl)-2,6-diamino-3,4-dihydro-4-oxo-5-N-methylformamidopyrimidine)-GAATCCTTACGAGCATCGCCCCC-3') [Christov 2009]; 0.02 mM-1 s-1 for dTTP (pH 7.8, 37°C, dTTP insertion opposite the N6-(2-deoxy-D-erythro-pentofuranosyl)-2,6-diamino-3,4-dihydro-4-oxo-5-N-methylformamidopyrimidine lesion in 5'-TCAT-(N6-(2-deoxy-D-erythro-pentofuranosyl)-2,6-diamino-3,4-dihydro-4-oxo-5-N-methylformamidopyrimidine)-GAATCCTTACGAGCATCGCCCCC-3') [Christov 2009]; 0.03 mM-1 s-1 for dATP (pH 7.8, 37°C, dATP insertion opposite the N6-(2-deoxy-D-erythro-pentofuranosyl)-2,6-diamino-3,4-dihydro-4-oxo-5-N-methylformamidopyrimidine lesion in 5'-TCAT-(N6-(2-deoxy-D-erythro-pentofuranosyl)-2,6-diamino-3,4-dihydro-4-oxo-5-N-methylformamidopyrimidine)-GAATCCTTACGAGCATCGCCCCC-3') [Christov 2009]; 0.03 mM-1 s-1 for dATP (pH 7.8, 37°C, dATP insertion opposite the N6-(2-deoxy-D-erythro-pentofuranosyl)-2,6-diamino-3,4-dihydro-4-oxo-5-N-methylformamidopyrimidine lesion in 5'-TCGT-(N6-(2-deoxy-D-erythro-pentofuranosyl)-2,6-diamino-3,4-dihydro-4-oxo-5-N-methylformamidopyrimidine)-TCAATCCTTACGAGCATCGCCCCC-3') [Christov 2009]; 0.05 mM-1 s-1 for dGTP (pH 7.8, 37°C, dGTP insertion opposite the N6-(2-deoxy-D-erythro-pentofuranosyl)-2,6-diamino-3,4-dihydro-4-oxo-5-N-methylformamidopyrimidine lesion in 5'-TCAT-(N6-(2-deoxy-D-erythro-pentofuranosyl)-2,6-diamino-3,4-dihydro-4-oxo-5-N-methylformamidopyrimidine)-GAATCCTTACGAGCATCGCCCCC-3') [Christov 2009]
kcat/KM in Saccharolobus solfataricus: 0.7 mM-1 s-1 for dCTP (pH 7.8, 37°C, dCTP insertion opposite the N6-(2-deoxy-D-erythro-pentofuranosyl)-2,6-diamino-3,4-dihydro-4-oxo-5-N-methylformamidopyrimidine lesion in 5'-TCGT-(N6-(2-deoxy-D-erythro-pentofuranosyl)-2,6-diamino-3,4-dihydro-4-oxo-5-N-methylformamidopyrimidine)-TCAATCCTTACGAGCATCGCCCCC-3') [Christov 2009]; 1.2 mM-1 s-1 for dCTP (pH 7.8, 37°C, dCTP insertion opposite an unmodified deoxyguanosine in 5'-TCGT-G-TCAATCCTTACGAGCATCGCCCCC-3') [Christov 2009]; 2.8 mM-1 s-1 for dCTP (pH 7.8, 37°C, dCTP insertion opposite the N6-(2-deoxy-D-erythro-pentofuranosyl)-2,6-diamino-3,4-dihydro-4-oxo-5-N-methylformamidopyrimidine lesion in 5'-TCAT-(N6-(2-deoxy-D-erythro-pentofuranosyl)-2,6-diamino-3,4-dihydro-4-oxo-5-N-methylformamidopyrimidine)-GAATCCTTACGAGCATCGCCCCC-3') [Christov 2009]; 3.9 mM-1 s-1 for dCTP (pH 7.8, 37°C, dCTP insertion opposite an unmodified deoxyguanosine in 5'-TCAT-(N6-(2-deoxy-D-erythro-pentofuranosyl)-2,6-diamino-3,4-dihydro-4-oxo-5-N-methylformamidopyrimidine)-GAATCCTTACGAGCATCGCCCCC-3') [Christov 2009]; steady-state parameters for the enzyme catalyzed insertion opposite and extension past O2-alkyl-dT [Gowda 2012]; steady-state kinetic parameters for next base extension from G:C and AP site:A (or C) template:primer termini [Lim 2012]; 0.001 mM-1 s-1 for dATP (pH 7.5, 37°C, dNTP incorporation opposite DNA lesions, template base: O6-BzG) [Lim 2012]; 0.0016 mM-1 s-1 for dTTP (pH 7.5, 37°C, dNTP incorporation opposite DNA lesions, template base: N2-BzG) [Lim 2012]; 0.0016 mM-1 s-1 for dATP (pH 7.5, 37°C, dNTP incorporation opposite DNA lesions, template base: O6-MeG) [Lim 2012]; 0.0026 mM-1 s-1 for dATP (pH 7.5, 37°C, dNTP incorporation opposite DNA lesions, template base: N2-BzG) [Lim 2012]; 0.0026 mM-1 s-1 for dTTP (pH 7.5, 37°C, dNTP incorporation opposite DNA lesions, template base: O6-BzG) [Lim 2012]; 0.0028 mM-1 s-1 for dTTP (pH 7.5, 37°C, dNTP incorporation opposite DNA lesions, template: abasic site) [Lim 2012]; 0.0032 mM-1 s-1 for dATP (pH 7.5, 37°C, dNTP incorporation opposite DNA lesions, template base: G) [Lim 2012]; 0.0034 mM-1 s-1 for dATP (pH 7.5, 37°C, dNTP incorporation opposite DNA lesions, template base: N2-MeG) [Lim 2012]; 0.0055 mM-1 s-1 for dGTP (pH 7.5, 37°C, dNTP incorporation opposite DNA lesions, template: abasic site) [Lim 2012]; 0.0065 mM-1 s-1 for dGTP (pH 7.5, 37°C, dNTP incorporation opposite DNA lesions, template base: O6-BzG) [Lim 2012]; 0.01 mM-1 s-1 for dGTP (pH 7.5, 37°C, dNTP incorporation opposite DNA lesions, template base: G) [Lim 2012]
kcat/KM in Saccharolobus solfataricus: 0.017 mM-1 s-1 for dTTP (pH 7.5, 37°C, dNTP incorporation opposite DNA lesions, template base: O6-MeG) [Lim 2012]; 0.019 mM-1 s-1 for dTTP (pH 7.5, 37°C, dNTP incorporation opposite DNA lesions, template base: N2-MeG) [Lim 2012]; 0.019 mM-1 s-1 for dGTP (pH 7.5, 37°C, dNTP incorporation opposite DNA lesions, template base: N2-MeG) [Lim 2012]; 0.02 mM-1 s-1 for dATP (pH 7.5, 37°C, dNTP incorporation opposite DNA lesions, template: abasic site) [Lim 2012]; 0.022 mM-1 s-1 for dTTP (pH 7.5, 37°C, dNTP incorporation opposite DNA lesions, template base: G) [Lim 2012]; 0.027 mM-1 s-1 for dGTP (pH 7.5, 37°C, dNTP incorporation opposite DNA lesions, template base: O6-MeG) [Lim 2012]; 0.03 mM-1 s-1 for dGTP (pH 7.5, 37°C, dNTP incorporation opposite DNA lesions, template base: N2-BzG) [Lim 2012]; 0.083 mM-1 s-1 for dCTP (pH 7.5, 37°C, dNTP incorporation opposite DNA lesions, template: abasic site) [Lim 2012]; 0.11 mM-1 s-1 for dCTP (pH 7.5, 37°C, dNTP incorporation opposite DNA lesions, template base: O6-BzG) [Lim 2012]; 0.12 mM-1 s-1 for dCTP (pH 7.5, 37°C, dNTP incorporation opposite DNA lesions, template base: O6-MeG) [Lim 2012]; 2.4 mM-1 s-1 for dCTP (pH 7.5, 37°C, dNTP incorporation opposite DNA lesions, template base: N2-BzG) [Lim 2012]; 23 mM-1 s-1 for dCTP (pH 7.5, 37°C, dNTP incorporation opposite DNA lesions, template base: N2-MeG) [Lim 2012]; 31 mM-1 s-1 for dCTP (pH 7.5, 37°C, dNTP incorporation opposite DNA lesions, template base: G) [Lim 2012]; 1.9 mM-1 s-1 for dCTP (pH 7.5, 37°C, dCTP insertion opposite the N6dA-(OH)2butyl-GSH in 5'-TCTC-N6dA-(OH)2butyl-GSH-GTTTATGGACCACC-3') [Cho 2013]; 2.3 mM-1 s-1 for dCTP (pH 7.5, 37°C, dCTP insertion opposite the N6dA-butanetriol in 5'-TCTC-N6dA-butanetriol-GTTTATGGACCACC-3') [Cho 2013]; 2.5 mM-1 s-1 for dCTP (pH 7.5, 37°C, dCTP insertion opposite an unmodified deoxyadenosine in 5'-TCTCAGTTTATGGACCACC-3') [Cho 2013]; 26.9 mM-1 s-1 for dTTP (pH 7.5, 37°C, dTTP insertion opposite the N6dA-(OH)2butyl-GSH in 5'-TCTC-N6dA-(OH)2butyl-GSH-GTTTATGGACCACC-3') [Cho 2013]; 30 mM-1 s-1 for dTTP (pH 7.5, 37°C, dTTP insertion opposite the N6dA-butanetriol in 5'-TCTC-N6dA-butanetriol-GTTTATGGACCACC-3') [Cho 2013]; 35 mM-1 s-1 for dTTP (pH 7.5, 37°C, dTTP insertion opposite an unmodified deoxyadenosine in 5'-TCTCAGTTTATGGACCACC-3') [Cho 2013]; 0.016 mM-1 s-1 for 5-Methyl-dCTP (pH 7.4, 37°C, steady-state kinetics for single nucleotide primer extension with O6-methylguanine as template) [Stornetta 2013]
kcat/KM in Saccharolobus solfataricus: 0.026 mM-1 s-1 for dCTP (pH 7.4, 37°C, steady-state kinetics for single nucleotide primer extension with O6-methylguanine as template) [Stornetta 2013]; 0.03 mM-1 s-1 for 2-thio-dCTP (pH 7.4, 37°C, steady-state kinetics for single nucleotide primer extension with O6-methylguanine as template) [Stornetta 2013]; 0.31 mM-1 s-1 for dPTP (pH 7.4, 37°C, steady-state kinetics for single nucleotide primer extension with guanine as template) [Stornetta 2013]; 0.6 mM-1 s-1 for 2-thio-dCTP (pH 7.4, 37°C, steady-state kinetics for single nucleotide primer extension with guanine as template) [Stornetta 2013]; 25.38 mM-1 s-1 for 5-Methyl-dCTP (pH 7.4, 37°C, steady-state kinetics for single nucleotide primer extension with guanine as template) [Stornetta 2013]; 28 mM-1 s-1 for dCTP (pH 7.4, 37°C, steady-state kinetics for single nucleotide primer extension with guanine as template) [Stornetta 2013]; pH 7.5, 50°C, kcat/Km is 0.0225/s * mM for incorporation of dTTP in a 61mer template containing N6-furfuryl-deoxyadenosine [Walsh 2013]; kinetic for nucleotide insertion opposite template cytosine [Kokoska 2002]; 28 mM-1 s-1 for dCTP (37°C, pH 7.4, mutant enzyme T239W) [Beckman 2008]; 34 mM-1 s-1 for dCTP (37°C, pH 7.4, mutant enzyme N188W) [Beckman 2008]; kinetic parameters for single dNTP incorporation opposite template 26-mer-N-(deoxyguanosin-8-yl)-1-aminopyrene [Sherrer 2009]; 0.0000000019 mM-1 s-1 for dTTP (pH 7.5, 37°C, DNA polymerase Dpo2) [Choi 2011]; 0.000000041 mM-1 s-1 for dATP (pH 7.5, 37°C, DNA polymerase Dpo3) [Choi 2011]; 0.000000068 mM-1 s-1 for dGTP (pH 7.5, 37°C, DNA polymerase Dpo3) [Choi 2011]; 0.00000012 mM-1 s-1 for dTTP (pH 7.5, 37°C, DNA polymerase Dpo3) [Choi 2011]; 0.00000086 mM-1 s-1 for dATP (pH 7.5, 37°C, DNA polymerase Dpo1) [Choi 2011]; 0.0000027 mM-1 s-1 for dGTP (pH 7.5, 37°C, DNA polymerase Dpo1) [Choi 2011]; 0.0000054 mM-1 s-1 for dCTP (pH 7.5, 37°C, DNA polymerase Dpo2) [Choi 2011]; 0.0000071 mM-1 s-1 for dCTP (pH 7.5, 37°C, DNA polymerase Dpo3) [Choi 2011]; 0.000031 mM-1 s-1 for dTTP (pH 7.5, 37°C, DNA polymerase Dpo1) [Choi 2011]; 0.00011 mM-1 s-1 for dATP (pH 7.5, 37°C, DNA polymerase Dpo4) [Choi 2011]; 0.0003 mM-1 s-1 for dTTP (pH 7.5, 37°C, DNA polymerase Dpo4) [Choi 2011]; 0.00032 mM-1 s-1 for dGTP (pH 7.5, 37°C, DNA polymerase Dpo4) [Choi 2011]; 0.027 mM-1 s-1 for dCTP (pH 7.5, 37°C, DNA polymerase Dpo1) [Choi 2011]; 0.31 mM-1 s-1 for dCTP (pH 7.5, 37°C, DNA polymerase Dpo4) [Choi 2011]; 0.0015 mM-1 s-1 for dTTP (template base: dC, pH 7.5, 37°C) [Zhang 2009f]
kcat/KM in Saccharolobus solfataricus: 0.0046 mM-1 s-1 for dTTP (template base: 2-bromo-2'-deoxyinosine, pH 7.5, 37°C) [Zhang 2009f]; 0.0054 mM-1 s-1 for dCTP (template base: dA, pH 7.5, 37°C) [Zhang 2009f]; 0.0058 mM-1 s-1 for dATP (template base: dC, pH 7.5, 37°C) [Zhang 2009f]; 0.006 mM-1 s-1 for dGTP (template base: dA, pH 7.5, 37°C) [Zhang 2009f]; 0.0061 mM-1 s-1 for dCTP (template base: dC, pH 7.5, 37°C) [Zhang 2009f]; 0.008 mM-1 s-1 for dGTP (template base: dI, pH 7.5, 37°C) [Zhang 2009f]; 0.0095 mM-1 s-1 for dCTP (template base: 2-bromo-2'-deoxyinosine, pH 7.5, 37°C) [Zhang 2009f]; 0.012 mM-1 s-1 for dATP (template base: dG, pH 7.5, 37°C) [Zhang 2009f]; 0.015 mM-1 s-1 for dCTP (template base: dX , pH 7.5, 37°C) [Zhang 2009f]; 0.016 mM-1 s-1 for dCTP (template base: dT, pH 7.5, 37°C) [Zhang 2009f]; 0.017 mM-1 s-1 for dTTP (template base: dI, pH 7.5, 37°C) [Zhang 2009f]; 0.021 mM-1 s-1 for dGTP (template base: dX, pH 7.5, 37°C) [Zhang 2009f]; 0.024 mM-1 s-1 for dTTP (template base: 2-fluoro-2'-deoxyinosine, pH 7.5, 37°C) [Zhang 2009f]; 0.026 mM-1 s-1 for dATP (template base: dA, pH 7.5, 37°C) [Zhang 2009f]; 0.028 mM-1 s-1 for dATP (template base: dX, pH 7.5, 37°C) [Zhang 2009f]; 0.033 mM-1 s-1 for dGTP (template base: dG, pH 7.5, 37°C) [Zhang 2009f]; 0.041 mM-1 s-1 for dTTP (template base: dT, pH 7.5, 37°C) [Zhang 2009f]; 0.044 mM-1 s-1 for dTTP (template base: dG, pH 7.5, 37°C) [Zhang 2009f]; 0.06 mM-1 s-1 for dATP (template base: dI, pH 7.5, 37°C) [Zhang 2009f]; 0.063 mM-1 s-1 for dTTP (template base: dX, pH 7.5, 37°C) [Zhang 2009f]; 0.072 mM-1 s-1 for dGTP (template base: dT, pH 7.5, 37°C) [Zhang 2009f]; 6.5 mM-1 s-1 for dCTP (template base: 2-fluoro-2'-deoxyinosine, pH 7.5, 37°C) [Zhang 2009f]; 26 mM-1 s-1 for dTTP (template base: dA, pH 7.5, 37°C) [Zhang 2009f]; 32 mM-1 s-1 for dGTP (template base: dC, pH 7.5, 37°C) [Zhang 2009f]; 33 mM-1 s-1 for dATP (template base: dT, pH 7.5, 37°C) [Zhang 2009f]; 34 mM-1 s-1 for dCTP (template base: dI, pH 7.5, 37°C) [Zhang 2009f]; 370 mM-1 s-1 for dCTP (template base: dG, pH 7.5, 37°C) [Zhang 2009f]; pH 7.5, 24°C, steady-state kinetic parameters for mispair extension by Dpo4 [Trincao 2004]; 0.04 mM-1 s-1 for N1-methyl-2'-deoxyadenosine 5'-triphosphate (pH 7.5, 60°C, incorporation opposite the 3'-thymine of a cis-syn thymine dimer of the template) [Johnson 2005]; 0.13 mM-1 s-1 for N1-methyl-2'-deoxyadenosine 5'-triphosphate (pH 7.5, 60°C, incorporation opposite an abasic site) [Johnson 2005]; 0.138 mM-1 s-1 for dATP (pH 7.5, 60°C, incorporation opposite the 3'-thymine of a cis-syn thymine dimer of the template) [Johnson 2005]
kcat/KM in Saccharolobus solfataricus: 0.156 mM-1 s-1 for N1-methyl-2'-deoxyadenosine 5'-triphosphate (pH 7.5, 60°C, incorporation opposite the 5'-thymine of a cis-syn thymine dimer of the template) [Johnson 2005]; 0.2 mM-1 s-1 for 7-deaza-2'-deoxyadenosine 5'-triphosphate (pH 7.5, 60°C, incorporation opposite the 3'-thymine of a cis-syn thymine dimer of the template) [Johnson 2005]; 0.29 mM-1 s-1 for 7-deaza-2'-deoxyadenosine 5'-triphosphate (pH 7.5, 60°C, incorporation opposite an abasic site) [Johnson 2005]; 0.31 mM-1 s-1 for dATP (pH 7.5, 60°C, incorporation opposite an abasic site) [Johnson 2005]; 0.54 mM-1 s-1 for N1-methyl-2'-deoxyadenosine 5'-triphosphate (pH 7.5, 60°C, incorporation opposite the 3'-thymine of an nondamaged template) [Johnson 2005]; 0.625 mM-1 s-1 for N1-methyl-2'-deoxyadenosine 5'-triphosphate (pH 7.5, 60°C, incorporation opposite the 5'-thymine of an nondamaged template) [Johnson 2005]; 20.14 mM-1 s-1 for 2-aminopurine-2'-deoxy-D-ribose 5'-triphosphate (pH 7.5, 60°C, incorporation opposite the 5'-thymine of a cis-syn thymine dimer of the template) [Johnson 2005]; 56.7 mM-1 s-1 for 2-aminopurine-2'-deoxy-D-ribose 5'-triphosphate (pH 7.5, 60°C, incorporation opposite the 5'-thymine of an nondamaged template) [Johnson 2005]; 71.4 mM-1 s-1 for 7-deaza-2'-deoxyadenosine 5'-triphosphate (pH 7.5, 60°C, incorporation opposite the 5'-thymine of a cis-syn thymine dimer of the template) [Johnson 2005]; 75 mM-1 s-1 for dATP (pH 7.5, 60°C, incorporation opposite the 5'-thymine of a cis-syn thymine dimer of the template) [Johnson 2005]; 168.7 mM-1 s-1 for 7-deaza-2'-deoxyadenosine 5'-triphosphate (pH 7.5, 60°C, incorporation opposite the 3'-thymine of an nondamaged template) [Johnson 2005]; 235.7 mM-1 s-1 for dATP (pH 7.5, 60°C, incorporation opposite the 3'-thymine of an nondamaged template) [Johnson 2005]; 240.9 mM-1 s-1 for 7-deaza-2'-deoxyadenosine 5'-triphosphate (pH 7.5, 60°C, incorporation opposite the 5'-thymine of an nondamaged template) [Johnson 2005]; 287.5 mM-1 s-1 for dATP (pH 7.5, 60°C, incorporation opposite the 5'-thymine of an nondamaged template) [Johnson 2005]
Specific activity in Saccharolobus solfataricus: 20 µmol/min/mg (70°C, pH is not specified in the publication) [Elie 1988]
Function in Saccharolobus solfataricus: physiological function (Dpo3 is a potential player in the proper maintenance of the archaeal genome) [Bauer 2012]; replicative DNA polymerases use a complex, multistep mechanism for efficient and accurate DNA replication, kinetics and conformational dynamics by single-molecule Förster resonance energy transfer techniques, overview. The replicative polymerase can bind to DNA in at least three conformations, corresponding to an open and closed conformation of the finger domain as well as a conformation with the DNA substrate bound to the exonuclease active site of PolB1. PolB1 can transition between these conformations without dissociating from a primer-template DNA substrate. The closed conformation is promoted by a matched incoming dNTP but not by a mismatched dNTP and that mismatches at the primer-template terminus lead to an increase in the binding of the DNA to the exonuclease site [Maxwell 2013]; physiological function (the Y-family DNA polymerases promote mutagenesis through the erroneous incorporation of oxidized dNTPs during DNA synthesis) [Shimizu 2003]; physiological function (DNA damage that eludes cellular repair pathways can arrest the replication machinery and stall the cell cycle. This damage can be bypassed by the Y-family DNA polymerases) [Fiala 2007b]
Expression in Saccharolobus solfataricus: constitutively expressed in all growth phases. The expression levels of DNA polymerase Dpo1 and Dpo3 are an order of magnitude higher than for Dpo2 and Dpo4 [Choi 2011]
Variants in Saccharolobus solfataricus: Y12A (mutation causes an average increase of 220fold in matched ribonucleotide incorporation efficiency and an average decrease of 9fold in correct deoxyribonucleotide incorporation efficiency, leading to an average reduction of 2000fold in sugar selectivity. The mutant incorporates more than 20 consecutive ribonucleotides into primer/template (DNA/DNA) duplexes, suggesting that this mutant protein possesses both aDNA-dependent DNA polymerase activity and a DNA-dependent RNA polymerase activity) [Sherrer 2010]; D424A (mutation in polymerase active site, the polymerase activity is reduced more than 30fold compared to the wild-type activity) [Bauer 2012]; D424A/D542A (mutation in polymerase active site, complete inactivation of polymerase activity) [Bauer 2012]; D542A (mutation in polymerase active site, the polymerase activity is reduced more than 50fold compared to the wild-type activity) [Bauer 2012]; R322H (the His332 mutant exhibits faster forward rate constants relative to wild-type Dpo4. The kpol values for the His332 mutant incorporation opposite G and 8-oxoG are 3.6- and 4.6fold faster than for wild-type Dpo4. The nucleotide binding affinity trend is opposite that of wild-type Dpo4, Glu332, and Leu332, with tighter dCTP binding during bypass of G. As in the case of Ala332, the kinetic analysis indicates that His332 inserts dCTP opposite G with slightly greater efficiency than opposite 8-oxoG) [Eoff 2007c]; R322L (kpol (forward rate of polymerization) values for the Leu332 mutant incorporation opposite G and 8-oxoG are 4.1- and 1.9fold higher than those for wild-type Dpo4. The Leu332 mutant is about 2fold more efficient at incorporation of dCTP opposite 8-oxoG compared with G) [Eoff 2007c]; R331A/R322A (mutant has lower forward rate constants relative to wild-type enzyme for both G and 8-oxoG. The double mutant-catalyzed insertion of dCTP opposite 8-oxoG is about 4fold higher than dCTP insertion opposite G. The measured binding affinity of dCTP is tighter than that of wild-type Dpo4 for unmodified DNA, but the binding affinity of dCTP opposite 8-oxoG is similar to that observed for wild-type enzyme. The catalytic efficiency for dCTP incorporation increases about 4fold for unmodified DNA and decreases about 2fold for 8-oxoG-modified DNA. The mutant fails to incorporate dATP opposite 8-oxoG in the presteady-state experiments. It inserts dCTP opposite 8-oxoG with an about 200fold greater efficiency than it does dATP and the steady-state efficiency of dATP incorporation is decreased about 27fold relative to the wild-type enzyme) [Eoff 2007c]

References:
[Irimia 2006] Irimia, A.; Zang, H.; Loukachevitch, L.V.; Eoff, R.L.; Guengerich, F.P.; Egli, M. Calcium is a cofactor of polymerization but inhibits pyrophosphorolysis by the Sulfolobus solfataricus DNA polymerase Dpo4 (2006), Biochemistry, 45, 5949-5956.
[Sherrer 2010] Sherrer, S.M.; Beyer, D.C.; Xia, C.X.; Fowler, J.D.; Suo, Z. Kinetic basis of sugar selection by a Y-family DNA polymerase from Sulfolobus solfataricus P2 (2010), Biochemistry, 49, 10179-10186.
[Bauer 2012] Bauer, R.J.; Begley, M.T.; Trakselis, M.A. Kinetics and fidelity of polymerization by DNA polymerase III from Sulfolobus solfataricus (2012), Biochemistry, 51, 1996-2007.
[Zang 2006b] Zang, H.; Irimia, A.; Choi, J.Y.; Angel, K.C.; Loukachevitch, L.V.; Egli, M.; Guengerich, F.P. Efficient and high fidelity incorporation of dCTP opposite 7,8-dihydro-8-oxodeoxyguanosine by Sulfolobus solfataricus DNA polymerase Dpo4 (2006), J. Biol. Chem., 281, 2358-2372.
[Eoff 2007b] Eoff, R.L.; Irimia, A.; Egli, M.; Guengerich, F.P. Sulfolobus solfataricus DNA polymerase Dpo4 is partially inhibited by "wobble" pairing between O6-methylguanine and cytosine, but accurate bypass is preferred (2007), J. Biol. Chem., 282, 1456-1467.
[Eoff 2007c] Eoff, R.L.; Irimia, A.; Angel, K.C.; Egli, M.; Guengerich, F.P. Hydrogen bonding of 7,8-dihydro-8-oxodeoxyguanosine with a charged residue in the little finger domain determines miscoding events in Sulfolobus solfataricus DNA polymerase Dpo4 (2007), J. Biol. Chem., 282, 19831-19843.
[Zhang 2009d] Zhang, H.; Beckman, J.W.; Guengerich, F.P. Frameshift deletion by Sulfolobus solfataricus P2 DNA polymerase Dpo4 T239W is selective for purines and involves normal conformational change followed by slow phosphodiester bond formation (2009), J. Biol. Chem., 284, 35144-35153.
[Zhang 2009e] Zhang, H.; Eoff, R.L.; Kozekov, I.D.; Rizzo, C.J.; Egli, M.; Guengerich, F.P. Versatility of Y-family Sulfolobus solfataricus DNA polymerase Dpo4 in translesion synthesis past bulky N2-alkylguanine adducts (2009), J. Biol. Chem., 284, 3563-3576.
[Zhang 2010b] Zhang, H.; Guengerich, F.P. Effect of N2-guanyl modifications on early steps in catalysis of polymerization by Sulfolobus solfataricus P2 DNA polymerase Dpo4 T239W (2010), J. Mol. Biol., 395, 1007-1018.
[DeLucia 2003] DeLucia, A.M.; Grindley, N.D.; Joyce, C.M. An error-prone family Y DNA polymerase (DinB homolog from Sulfolobus solfataricus) uses a steric gate residue for discrimination against ribonucleotides (2003), Nucleic Acids Res., 31, 4129-4137.
[Maxwell 2013] Maxwell, B.A.; Suo, Z. Single-molecule investigation of substrate binding kinetics and protein conformational dynamics of a B-family replicative DNA polymerase (2013), J. Biol. Chem., 288, 11590-11600.
[Ketkar 2012] Ketkar, A.; Zafar, M.K.; Banerjee, S.; Marquez, V.E.; Egli, M.; Eoff, R.L. Differential furanose selection in the active sites of archaeal DNA polymerases probed by fixed-conformation nucleotide analogues (2012), Biochemistry, 51, 9234-9244.
[Elie 1988] Elie, C.; Salhi, S.; Rossignol, J.M.; Forterre, P.; De Recondo, A.M. A DNA polymerase from a thermoacidophilic archaebacterium: evolutionary and technological interests (1988), Biochim. Biophys. Acta, 951, 261-267.
[Stover 2006] Stover, J.S.; Chowdhury, G.; Zang, H.; Guengerich, F.P.; Rizzo, C.J. Translesion synthesis past the C8- and N2-deoxyguanosine adducts of the dietary mutagen 2-amino-3-methylimidazo[4,5-f]quinoline in the NarI recognition sequence by prokaryotic DNA polymerases (2006), Chem. Res. Toxicol., 19, 1506-1517.
[Christov 2009] Christov, P.P.; Angel, K.C.; Guengerich, F.P.; Rizzo, C.J. Replication past the N5-methyl-formamidopyrimidine lesion of deoxyguanosine by DNA polymerases and an improved procedure for sequence analysis of in vitro bypass products by mass spectrometry (2009), Chem. Res. Toxicol., 22, 1086-1095.
[Gowda 2012] Gowda, A.S.; Krishnegowda, G.; Suo, Z.; Amin, S.; Spratt, T.E. Low fidelity bypass of O(2)-(3-pyridyl)-4-oxobutylthymine, the most persistent bulky adduct produced by the tobacco specific nitrosamine 4-(methylnitrosamino)-1-(3-pyridyl)-1-butanone by model DNA polymerases (2012), Chem. Res. Toxicol., 25, 1195-1202.
[Lim 2012] Lim, S.; Song, I.; Guengerich, F.P.; Choi, J.Y. Effects of N(2)-alkylguanine, O(6)-alkylguanine, and abasic lesions on DNA binding and bypass synthesis by the euryarchaeal B-family DNA polymerase vent (exo(-)) (2012), Chem. Res. Toxicol., 25, 1699-1707.
[Cho 2013] Cho, S.H.; Guengerich, F.P. Replication past the butadiene diepoxide-derived DNA adduct S-[4-(N(6)-deoxyadenosinyl)-2,3-dihydroxybutyl]glutathione by DNA polymerases (2013), Chem. Res. Toxicol., 26, 1005-1013.
[Stornetta 2013] Stornetta, A.; Angelov, T.; Guengerich, F.P.; Sturla, S.J. Incorporation of nucleoside probes opposite O6-methylguanine by Sulfolobus solfataricus DNA polymerase Dpo4: importance of hydrogen bonding (2013), Chembiochem, 14, 1634-1639.
[Walsh 2013] Walsh, J.M.; Ippoliti, P.J.; Ronayne, E.A.; Rozners, E.; Beuning, P.J. Discrimination against major groove adducts by Y-family polymerases of the DinB subfamily (2013), DNA Repair, 12, 713-722.
[Shimizu 2003] Shimizu, M.; Gruz, P.; Kamiya, H.; Kim, S.R.; Pisani, F.M.; Masutani, C.; Kanke, Y.; Harashima, H.; Hanaoka, F.; Nohmi, T. Erroneous incorporation of oxidized DNA precursors by Y-family DNA polymerases (2003), EMBO Rep., 4, 269-273.
[Kokoska 2002] Kokoska, R.J.; Bebenek, K.; Boudsocq, F.; Woodgate, R.; Kunkel, T.A. Low fidelity DNA synthesis by a y family DNA polymerase due to misalignment in the active site (2002), J. Biol. Chem., 277, 19633-19638.
[Fiala 2007b] Fiala, K.A.; Suo, Z. Sloppy bypass of an abasic lesion catalyzed by a Y-family DNA polymerase (2007), J. Biol. Chem., 282, 8199-8206.
[Beckman 2008] Beckman, J.W.; Wang, Q.; Guengerich, F.P. Kinetic analysis of correct nucleotide insertion by a Y-family DNA polymerase reveals conformational changes both prior to and following phosphodiester bond formation as detected by tryptophan fluorescence (2008), J. Biol. Chem., 283, 36711-36723.
[Sherrer 2009] Sherrer, S.M.; Brown, J.A.; Pack, L.R.; Jasti, V.P.; Fowler, J.D.; Basu, A.K.; Suo, Z. Mechanistic studies of the bypass of a bulky single-base lesion catalyzed by a Y-family DNA polymerase (2009), J. Biol. Chem., 284, 6379-6388.
[Choi 2011] Choi, J.Y.; Eoff, R.L.; Pence, M.G.; Wang, J.; Martin, M.V.; Kim, E.J.; Folkmann, L.M.; Guengerich, F.P. Roles of the four DNA polymerases of the crenarchaeon Sulfolobus solfataricus and accessory proteins in DNA replication (2011), J. Biol. Chem., 286, 31180-31193.
[Zhang 2009f] Zhang, H.; Bren, U.; Kozekov, I.D.; Rizzo, C.J.; Stec, D.F.; Guengerich, F.P. Steric and electrostatic effects at the C2 atom substituent influence replication and miscoding of the DNA deamination product deoxyxanthosine and analogs by DNA polymerases (2009), J. Mol. Biol., 392, 251-269.
[Trincao 2004] Trincao, J.; Johnson, R.E.; Wolfle, W.T.; Escalante, C.R.; Prakash, S.; Prakash, L.; Aggarwal, A.K. Dpo4 is hindered in extending a G.T mismatch by a reverse wobble (2004), Nat. Struct. Mol. Biol., 11, 457-462.
[Johnson 2005] Johnson, R.E.; Prakash, L.; Prakash, S. Distinct mechanisms of cis-syn thymine dimer bypass by Dpo4 and DNA polymerase eta (2005), Proc. Natl. Acad. Sci. USA, 102, 12359-1236.